A KEGG ortholog group

Reactions catalysed:
gamma-L-Glutamyl-S-(hercyn-2-yl)-L-cysteine S-oxide + H2O <=> S-(Hercyn-2-yl)-L-cysteine S-oxide + L-Glutamate (R11021)

Pathways:
Histidine metabolism (map00340)
Metabolic pathways (map01100)
Biosynthesis of secondary metabolites (map01110)

Modules:
Ergothioneine biosynthesis, bacteria, histidine => ergothioneine (M01062)

Functional classification:
Enzymes > 3. Hydrolases > 3.5  Acting on carbon-nitrogen bonds, other than peptide bonds > 3.5.1  In linear amides > 3.5.1.118  this ortholog

This ortholog is gamma-glutamyl hercynylcysteine S-oxide hydrolase.
KEGG ortholog K07008
Symbol: egtC
EC: 3.5.1.118

Genes in model organisms:
Mycobacterium tuberculosis H37Rv: egtC

Cross-references:
COG: COG0121

References:
Seebeck FP. In vitro reconstitution of Mycobacterial ergothioneine biosynthesis. J Am Chem Soc 132:6632-3 (2010) PMID:20420449
